# 2,3-Diphenyl-3-(2-pyridinyl)acrylonitrile
KEGG compound C15084

Properties:
Formula: C20H14N2
Exact mass: 282.1157
Mol weight: 282.3386

Cross-references:
CAS: 39077-64-0
PubChem: 17396081
ChEBI: 79603
NIKKAJI: J2.792.403D
